D-altritol and galactitol degradation

Organisms with evidence: Agrobacterium fabrum str. C58
Source: MetaCyc
The source copy stores no step order; order and directions below are inferred from shared metabolites.

Reaction steps:
1. D-altritol + NAD+ => keto-D-tagatose + NADH + H+ (EC 1.1.1.407; RXN-18474)
   enzyme: D-altritol 5-dehydrogenase [Agrobacterium tumefaciens], encoded by Atu3163
2. galactitol + NAD+ => keto-D-tagatose + NADH + H+ (EC 1.1.1.16; GALACTITOL-2-DEHYDROGENASE-RXN)
   enzyme: galactitol 2-dehydrogenase [Agrobacterium tumefaciens], encoded by Atu3164
3. keto-D-tagatose + ATP => keto-D-tagatose 6-phosphate + ADP + H+ (EC 2.7.1.101; RXN-18478)
   enzyme: tagatose kinase [Agrobacterium tumefaciens], encoded by Atu3166
   follows step 1
4. keto-D-tagatose 6-phosphate <=> keto-D-fructose 6-phosphate (EC 5.1.3.40; RXN-18477)
   enzyme: D-tagatose 6-phosphate 4-epimerase [Agrobacterium tumefaciens], encoded by Atu3167

Genes (4): Atu3163, Atu3164, Atu3166, Atu3167

Identifier: PWY-7862
Pathway class: Alditol Degradation
Expected taxonomic range: Bacteria
